Schematic diagram illustrating the deduced pathway through which PRX2 interacts with the Trx-ASK1 signaling complex
Transgenic Overexpression of Peroxiredoxin-2 Attenuates Ischemic Neuronal Injury Via Suppression of a Redox-Sensitive Pro-Death Signaling Pathway. Yu Gan, et al. Antioxid Redox Signal. 2012 Sep 1;17(5):719-732. PMC3387778, FIG. 8

Schematic diagram illustrating the deduced pathway through which PRX2 interacts with the Trx-ASK1 signaling complex. Left panel: after ischemic insult, PRX2 is oxidized when scavenging free radicals, which results in a reduction in its antioxidative activity. Oxidized PRX can regain its activity at the expense of reduced Trx, yielding oxidized Trx. The reduced Trx normally binds to and inhibits ASK1; however, oxidation of Trx sets free ASK1, leading to the activation of subsequent apoptotic cascades. Right panel: overexpression of PRX2 results in increases of reduced PRX2 to battle ischemia-induced oxidative stress. Increased amount of PRX2 at its reduced form inhibits the cysteine thiol–disulfide exchange between PRX2 and Trx, thus maintaining Trx at its reduced state that inhibits the activation of ASK1 and cell death. (To see this illustration in color the reader is referred to the web version of this article at www.liebertonline.com/ars).
